EC 1.14.13.29: 4-nitrophenol 2-monooxygenase (BRENDA) (part 1 of 2)
Synonyms: 4-nitrophenol hydroxylase, 4-nitrophenol-2-hydroxylase, 4-NPH, CYP 2E1, CYP2A/2E1, CYP2E1, cytochrome P-450 2E1, cytochrome P-450 isozyme 3a, NphA1, oxygenase, 4-nitrophenol 2-mono-, p-nitrophenol 2-hydroxylase, p-nitrophenol hydroxylase, p-nitrophenol hydroxylase component A, p-nitrophenol-hydroxylase, PNPH, PPH, two-component 4-nitrophenol hydroxylase
KEGG pathways: Aminobenzoate degradation; Microbial metabolism in diverse environments
MetaCyc pathways: 4-nitrophenol degradation II

Protein in Rhodococcus opacus: studied in [Min 2014, Guo 2021]
Reaction and mechanism in Rhodococcus opacus: 4-nitrophenol + NADH + H+ + O2 = 4-nitrocatechol + NAD+ + H2O (proposed catalytic mechanism of PNP 2-monooxygenase, PnpA1, overview) [Guo 2021]
Natural substrates and products in Rhodococcus opacus: 4-nitrophenol + NAD(P)H + H+ + O2 -> 4-nitrocatechol + NAD(P)+ + H2O [Min 2014]; 4-nitrophenol + NADH + H+ + O2 -> 4-nitrocatechol + NAD+ + H2O [Guo 2021]
Substrates and products in Rhodococcus opacus: 2-chloro-4-nitrophenol + NADH + H+ + O2 -> 2-chloro-4-nitrocatechol + NAD+ + H2O [Guo 2021]; 2-chloro-4-nitrophenol + NADPH + O2 -> 1,2,4-trihydroxybenzene + ? [Guo 2021]; 4-nitrocatechol + NADH + H+ + O2 -> 4-nitrobenzene-1,2,3-triol + NAD+ + H2O [Guo 2021]; 4-nitrocatechol + NADPH + H+ + O2 -> 4-nitrobenzene-1,2,3-triol + NADP+ + H2O [Guo 2021]; 4-nitrophenol + NADPH + H+ + O2 -> 4-nitrocatechol + NADP+ + H2O [Guo 2021]; PnpA1 is the oxygenase component of the two-component PNP 2-monooxygenase from Gram-positive Rhodococcus imtechensis strain RKJ300. It also catalyzes the hydroxylation of 4-nitrocatechol (4NC) and 2-chloro-4-nitrophenol (2C4NP) [Guo 2021]
Cofactors in Rhodococcus opacus: NAD(P)H [Min 2014]; FAD (FAD binding site structure of PnpA1, molecular docking of FAD, overview) [Guo 2021]; FAD (the si-side of FAD is exposed to solvent, and the re-side faces the substrate-binding site. The loop from positions 449 to 454, loop 187-201, helices alpha13, alpha14, and loop 154-175 are responsible for coordinating FAD. The former three interact with the isoalloxazine ring of FAD, while the latter two interact with the AMP group) [Guo 2021]; NADPH [Guo 2021]
Specific activity in Rhodococcus opacus: 0.0128 µmol/min/mg (substrate 2-chloro-4-nitrophenol, pH 7.6, 22°C) [Guo 2021]; 0.0179 µmol/min/mg (substrate 4-nitrocatechol, pH 7.6, 22°C) [Guo 2021]; 0.034 µmol/min/mg (substrate 4-nitrophenol, pH 7.6, 22°C) [Guo 2021]; 12.8 µmol/min/mg (substrate 2-chloro-4-nitrophenol, pH 7.6, 23°C) [Guo 2021]; 17.9 µmol/min/mg (substrate 4-nitrocatechol, pH 7.6, 23°C) [Guo 2021]; 34.2 µmol/min/mg (substrate 4-nitrophenol, pH 7.6, 23°C) [Guo 2021]
Function in Rhodococcus opacus: evolution (PnpA1 is structurally determined to be a member of the group D flavin-dependent monooxygenases with an acyl coenzyme A (acyl-CoA) dehydrogenase fold, crystal structure analysis, overview. PnpA1 shows an obvious difference in substrate selectivity with its close homologues TcpA and TftD, which may be caused by the unique Thr296 and a different conformation in the loop from positions 449 to 454 (loop 449-454)) [Guo 2021]; malfunction (an N450A variant is found with improved activity for 4NC and 2C4NP, probably because of reduced steric hindrance) [Guo 2021]; metabolism (para-nitrophenol (PNP) is a hydrolytic product of organophosphate insecticides, such as parathion and methylparathion, in soil. Aerobic microbial degradation of PNP has been classically shown to proceed via the benzenetriol (BT) pathway in Gram-positive degraders. The BT pathway is initiated by a two-component PNP 2-monooxygenase. Comparison of the degradation pathways in Gram-negative and Gram-positive strains. Degradation pathways of PNP and 4NC in Gram-negative strains. PNP and 4NC are oxidized to p-benzoquinone and hydroxyl-1,4-benzoquinone, respectively, and the latter two can be reduced and degraded by other enzymes. Degradation pathways of PNP and 2C4NP in Gram-positive strains. PnpA1 oxidizes PNP to 4NC, and the latter is further oxidized to hydroxyl-1,4-benzoquinone, which can be nonenzymatically reduced to BT. 2C4NP can also be oxidized to produce chloro-1,4-benzoquinone, which is immediately converted to hydroxyl-1,4-benzoquinone by hydrolytic dechlorination and reduced to BT) [Guo 2021]; metabolism (PnpA1 is a member of the group D flavin-dependent monooxygenases with an acyl-CoA dehydrogenase fold. Residues Arg100 and His293 are directly involved in catalysis. The bulky side chain of Val292 pushes the substrate toward FAD, hence positioning the substrate properly) [Guo 2021]; PnpA1 is the oxygenase component of the two-component PNP 2-monooxygenase from Gram-positive Rhodococcus imtechensis strain RKJ300. It also catalyzes the hydroxylation of 4-nitrocatechol (4NC) and 2-chloro-4-nitrophenol (2C4NP). The crystal structure and site-directed mutagenesis underlined the direct involvement of residues Arg100 and His293 in catalysis. The bulky side chain of residue Val292 is proposed to push the substrate toward flavin adenine dinucleotide (FAD), hence positioning the substrate properly. Different PNP binding manners determine the choice of ortho- or para-hydroxylation on PNP by single-component PNP 4-monooxygenases and two-component PNP 2-monooxygenases. Substrate binding site structure of PnpA1, overview. For two-component flavin-dependent monooxygenases, reduced flavin must be bound to the enzyme before the substrate's entry. The PnpA1-FAD model shows that a substrate can only enter the binding pocket through a narrow hydrophobic tunnel, mainly consisting of Val156, Leu456, and Leu207, because of the prepositioned FAD. The perimeter of the substrate-binding site is mainly made with four fragments including a7, loop 449-454, loop 93-102, and loop 154-175. Among those fragments, loop 449-454 has a relatively high temperature factor and shows the most heterogeneous conformations among the four subunits, reflecting its flexibility. The residues lining the substrate-binding pocket are predominantly hydrophobic ones, including Phe446, Phe155, Phe289, Val292, and Leu207. Molecular docking of FAD and substrates [Guo 2021]
Function in Rhodococcus opacus: physiological function (PnpA1 is the oxygenase component of the two-component PNP 2-monooxygenase from Gram-positive Rhodococcus imtechensis strain RKJ300. It also catalyzes the hydroxylation of 4-nitrocatechol (4NC) and 2-chloro-4-nitrophenol (2C4NP)) [Guo 2021]
Variants in Rhodococcus opacus: H293A (complete loss of activity) [Guo 2021]; H293A (site-directed mutagenesis, inactive mutant) [Guo 2021]; M192I (site-directed mutagenesis, the mutant shows significantly reduced activity compared to wild-type enzyme) [Guo 2021]; N450A (site-directed mutagenesis, the mutant shows slightly altered substrate specificity compared to wild-type enzyme) [Guo 2021]; N450A (variant displays improved activity for 4-nitrocatechol and 2-chloro-4-nitrophenol) [Guo 2021]; R100A (complete loss of activity) [Guo 2021]; R100A (site-directed mutagenesis, inactive mutant) [Guo 2021]; R370A (complete loss of activity) [Guo 2021]; R370A (site-directed mutagenesis, inactive mutant) [Guo 2021]; V292A (site-directed mutagenesis, the mutant shows significantly reduced activity compared to wild-type enzyme) [Guo 2021]; V292L (site-directed mutagenesis, the mutant shows slightly reduced activity compared to wild-type enzyme) [Guo 2021]
Subunits in Rhodococcus opacus: homotetramer (crystal structure analysis, the functional unit of PnpA1 is a tetramer, overview) [Guo 2021]; the PnpA1 monomer consists of 15 alpha-helices, 13 beta-strands, and four 310 helices and can be divided into three sequential segments based on their constituent secondary structural elements. Those three segments are tightly interconnected in the three-dimensional structure. Moreover, they form three faces of the hydrophobic substrate pocket. The first segment (residues 1 to 147) is composed of six helices (alpha1 to alpha6) and three short beta-strands (beta1 to beta3). This area is located in the periphery of the tetramer and constitutes the inner side of the pocket. The second segment (residues 148 to 277) has eight beta-strands (b4 to b11). These beta-strands are arranged as a small beta-barrel. The third segment, namely, the C-terminal segment, is composed of 8 helices (alpha7 to alpha15) and 2 short beta-strands (beta12 and beta13). Six alpha-helices (alpha7, alpha8, alpha9, alpha11, alpha12, and alpha13) form a helix bundle, which is mainly maintained by hydrophobic interaction among them. This segment is located at the tetramerization interface and involved in interacting with neighboring subunits. Alpha14 and alpha15 are the most extensive two of the eight helices. They clearly protrude from the protein core and extend into the neighboring subunit. No electron density is observed for residues 162 to 168 and residues 506 to 528 because of their high flexibility, which is common among PnpA1's homologues [Guo 2021]; tetramer (crystallization data) [Guo 2021]
pH optimum in Rhodococcus opacus: 7.6 (assay at) [Guo 2021]
Temperature optimum in Rhodococcus opacus: 22 °C (assay at room temperature) [Guo 2021]
Crystal structure in Rhodococcus opacus: purified recombinant His-tagged wild-type enzyme, sitting drop vapor diffusion method, mixing equal volumes of protein solution and reservoir solution. The reservoir solution contains 0.1 M Tris, pH 7.25, 1.5 M (NH4)2SO4, and 4% v/v glycerol, diffraction-quality crystals of PnpA1 appear within 5 days at 20°C, X-ray diffraction structure determination and analysis at 2.5 A resolution [Guo 2021]
Cloning in Rhodococcus opacus: recombinant expression of His-tagged wild-type and mutant enzymes in Escherichia coli strain Rosetta(DE3)/pLysS [Guo 2021]
Purification in Rhodococcus opacus: recombinant His-tagged wild-type and mutant enzymes from Escherichia coli strain Rosetta(DE3)/pLysS by nickel affinity chromatography, gel filtration, and ultrafiltration [Guo 2021]
Names used in Rhodococcus opacus: PNP 2-monooxygenase [Guo 2021]; PnpA1 [Guo 2021]; PnpA1 (oxygenase component) [Guo 2021]

Protein in Nocardia sp.: studied in [Mitra 1984]
Substrates and products in Nocardia sp.: 3-nitrophenol + NADH + O2 -> ? [Mitra 1984]; 4-nitrophenol + NADH + O2 -> 4-nitrocatechol + NAD+ + H2O (NADPH: 50% of the activity with NADH) [Mitra 1984]; chlorzoxazone + NADH + O2 -> ? [Mitra 1984]; no substrates: 2-nitrophenol, 2,4-dinitrophenol [Mitra 1984]
Cofactors in Nocardia sp.: FAD (flavoprotein, FMN cannot replace FAD) [Mitra 1984]; NADH [Mitra 1984]; NADPH (50% of the activity with NADH) [Mitra 1984]
Inhibitors (-) in Nocardia sp.: catalase (30% inhibition at 1000 units) [Mitra 1984]; Co2+ (slight effect, crude enzyme extract) [Mitra 1984]; Cu2+ (94% inhibition at 1 mM,crude enzyme extract) [Mitra 1984]; Fe2+ (slight effect, crude enzyme extract) [Mitra 1984]; Fe3+ (slight effect, crude enzyme extract) [Mitra 1984]; Hg2+ (63% inhibition at 1 mM, crude enzyme extract) [Mitra 1984]; Horseradish peroxidase (complete inhibition at 25 units) [Mitra 1984]; inhibition at high ionic strength of all common buffers and salts e.g. phosphate, Tris, KCl, (NH4)2SO4, 60% inhibition above 300 mM, crude enzyme extract [Mitra 1984]; N-Methylmaleimide (84% inhibition at 5 mM) [Mitra 1984]; Ni2+ (slight effect, crude enzyme extract) [Mitra 1984]; p-chloromercuribenzoate (81% inhibition at 1 mM) [Mitra 1984]; Sn2+ (57% inhibition at 1 mM,crude enzyme extract) [Mitra 1984]
KM in Nocardia sp.: 0.0083 mM for 4-nitrocatechol [Mitra 1984]
Localisation in Nocardia sp.: cytosol [Mitra 1984]
pH optimum in Nocardia sp.: 7.3 (crude enzyme extract) [Mitra 1984]
Temperature optimum in Nocardia sp.: 40 °C (crude enzyme extract) [Mitra 1984]
Stability in Nocardia sp.: dialysis of crude enzyme extract, complete loss of activity [Mitra 1984]
Storage in Nocardia sp.: -20°C, 85% loss of activity after 10 days [Mitra 1984]; 0-4°C, 30% loss of activity after 7 days, 70% loss of activity after 14 days, crude enzyme extract [Mitra 1984]

Protein in Rhodococcus sp. PN1: nphA1 (Q8RQQ0) [Takeo 2008]
Natural substrates and products in Rhodococcus sp. PN1: 4-nitrophenol + NADH + H+ + O2 -> 4-nitrocatechol + NAD+ + H2O (in the presence of FAD and histidin-tagged NphA2) [Takeo 2008]
Substrates and products in Rhodococcus sp. PN1: 3-nitrophenol + NADH + H+ + O2 -> 4-nitrocatechol + NAD+ + H2O (1 mM NADH, 5 M FAD, 1 mM DTT, NphA1 (approximately 0.5 mg of purified protein), and NphA2 (approximately 0.1 mg of purified protein) in 1 ml of 50 mM Tris-HCl buffer, pH 8.0, slow degradation of substrate) [Takeo 2008]; 4-chlorophenol + NADH + H+ + O2 -> 4-chlorocatechol + NAD+ + H2O (1 mM NADH, 5 M FAD, 1 mM DTT, NphA1 (approximately 0.5 mg of purified protein), and NphA2 (approximately 0.1 mg of purified protein) in 1 ml of 50 mM Tris-HCl buffer, pH 8.0) [Takeo 2008]; 4-nitrocatechol + NADH + H+ + O2 -> 4-nitrobenzene-1,2,3-triol + NAD+ + H2O (1 mM NADH, 5 M FAD, 1 mM DTT, NphA1 (approximately 0.5 mg of purified protein), and NphA2 (approximately 0.1 mg of purified protein) in 1 ml of 50 mM Tris-HCl buffer, pH 8.0, very slow degradation of substrate, no unambiguous identification of products by HPLC due to overlaps) [Takeo 2008]; 4-nitrophenol + NADH + H+ + O2 -> 4-nitrocatechol + NAD+ + H2O (1 mM NADH, 5 M FAD, 1 mM DTT, NphA1 (approximately 0.5 mg of purified protein), and NphA2 (approximately 0.1 mg of purified protein) in 1 ml of 50 mM Tris-HCl buffer, pH 8.0) [Takeo 2008]; no degradation of 2-nitrophenol, 2-hydroxyphenylacetate, 3-hydroxyphenylacetate, 4-hydroxyphenylacetate [Takeo 2008]; phenol + NADH + H+ + O2 -> catechol + NAD+ + H2O (1 mM NADH, 5 M FAD, 1 mM DTT, NphA1 (approximately 0.5 mg of purified protein), and NphA2 (approximately 0.1 mg of purified protein) in 1 ml of 50 mM Tris-HCl buffer, pH 8.0) [Takeo 2008]
Cofactors in Rhodococcus sp. PN1: FAD [Takeo 2008]
Activators (+) in Rhodococcus sp. PN1: only inducer of nphA1 expression is 4-nitrophenol, no induction of nphA1 gene expression (in the presence of regulator NphR) by phenol, 2-nitrophenol, 3-nitrophenol, 2-hydroxyphenylacetate, 3-hydroxyphenylacetate, 4-hydroxyphenylacetate, 4-nitrocatechol [Takeo 2008]; NphR (positive regulatory protein for 4-nitrophenol hydroxylase) [Takeo 2008]
Inhibitors (-) in Rhodococcus sp. PN1: FAD (inhibition at concentrations higher than 10 microM FAD, complete inhibition at concentrations higher than 50 microM FAD) [Takeo 2008]
Specific activity in Rhodococcus sp. PN1: 11.2 µmol/min/mg (cell extract, 0.3 mM 4-nitrophenol as substrate, 1 mM NADH, 5 M FAD, 1 mM DTT, NphA1 (approximately 0.5 mg of purified protein), and NphA2 (approximately 0.1 mg of purified protein) in 1 ml of 50 mM Tris-HCl buffer (pH 7.5), 22°C) [Takeo 2008]; 24.5 µmol/min/mg (HiTrap Q-Sepharose purified enzyme, 0.3 mM 4-nitrophenol as substrate, 1 mM NADH, 5 M FAD, 1 mM DTT, NphA1 (approximately 0.5 mg of purified protein), and NphA2 (approximately 0.1 mg of purified protein) in 1 ml of 50 mM Tris-HCl buffer (pH 7.5), 22°C) [Takeo 2008]
Function in Rhodococcus sp. PN1: metabolism (NphA1 oxidizes 4-nitrophenol into 4-nitrocatechol in the presence of FAD, NADH and NphA2 (reduces FAD in the presence of NADH)) [Takeo 2008]
Subunits in Rhodococcus sp. PN1: tetramer (4 * x, gel filtration chromatography) [Takeo 2008]
Molecular weight in Rhodococcus sp. PN1: 53000 Da (SDS-PAGE) [Takeo 2008]; 58800 Da (calculated from amino acid sequence) [Takeo 2008]; 207000 Da (gel filtration chromatography using HPLC, native tetramer) [Takeo 2008]
pH optimum in Rhodococcus sp. PN1: 8 [Takeo 2008]
Organic solvents in Rhodococcus sp. PN1: Glycerol (more than 80% activity can be kept at least for a week in the presence of 20% glycerol at -20°C) [Takeo 2008]
Cloning in Rhodococcus sp. PN1: PCR-amplification, shuttle vector pK4 is used to construct pKPN plasmids containing enzyme gene and reporter gene, hosts are Rhodococcus sp. PN1 and Rhodococcus rhodochrous ATCC 12674 (electroporation), Escherichia coli JM109 is host for propagation and purification of recombinant plasmids [Takeo 2008]
Purification in Rhodococcus sp. PN1: cells centrifuged, washed with TD buffer (50 mM Tris-HCl, 1 mM dithiothreitol (DTT), pH 7.6), centrifuged, bacterial pellet resuspended in same buffer, sonicated, centrifuged, supernatant used as cell extract or further purified with ion-exchange chromatography with a HiTrap Q-Sepharose column, active fractions are desalted with PD-10 desalting column, concentrated with Vivaspin concentrator [Takeo 2008]
Names used in Rhodococcus sp. PN1: NphA1 [Takeo 2008]; two-component 4-nitrophenol hydroxylase (NphA1 (oxidase component) and NphA2 (flavin reductase component)) [Takeo 2008]

Protein in Rattus norvegicus: EtOH-treated rats [Reinke 1985]; studied in [Allis 1994]; male Sprague-Dawley rats, 7 weeks old [Hanioka 2002]; male Wistar rats [Vences-Mejia 2006]
Natural substrates and products in Rattus norvegicus: 4-nitrophenol + NAD(P)H + O2 -> 4-nitrocatechol + NAD(P)+ + H2O [Vences-Mejia 2006]
Substrates and products in Rattus norvegicus: 4-nitrophenol + NADH + O2 -> 4-nitrocatechol + NAD+ + H2O [Reinke 1985, Allis 1994]; 4-nitrophenol + NADPH + O2 -> 4-nitrocatechol + NADP+ + H2O [Vences-Mejia 2006]
Cofactors in Rattus norvegicus: NADH [Reinke 1985, Vences-Mejia 2006]
Activators (+) in Rattus norvegicus: chronic abuse aspartame leads to 1.5fold increased enzyme activity in cerebrum and 25-fold in cerebellum, pattern of induction of CYP immunoreactive proteins, specific induction in the brain, not in hepatocytes, overview [Vences-Mejia 2006]
Inhibitors (-) in Rattus norvegicus: ethanol [Allis 1994]
Specific activity in Rattus norvegicus: 0.000037 µmol/min/mg (microsomal fraction) [Hanioka 2002]
Localisation in Rattus norvegicus: microsome [Allis 1994, Hanioka 2002, Vences-Mejia 2006]
Source tissue in Rattus norvegicus: liver [Reinke 1985, Allis 1994, Hanioka 2002, Vences-Mejia 2006]; brain [Vences-Mejia 2006]; cerebellum [Vences-Mejia 2006]; cerebrum [Vences-Mejia 2006]; hepatocyte [Vences-Mejia 2006]
pH optimum in Rattus norvegicus: 6.8 (assay at) [Allis 1994]; 7.4 (assay at) [Vences-Mejia 2006]
Temperature optimum in Rattus norvegicus: 37 °C (assay at) [Allis 1994, Vences-Mejia 2006]
Names used in Rattus norvegicus: 4-nitrophenol hydroxylase [Vences-Mejia 2006]; 4-NPH [Vences-Mejia 2006]; CYP2E1 [Vences-Mejia 2006]

Protein in Homo sapiens: human [Tassaneeyakul 1993]
Substrates and products in Homo sapiens: 4-nitrophenol + NADH + O2 -> 4-nitrocatechol + NAD+ + H2O [Tassaneeyakul 1993]; chlorzoxazone + NADH + O2 -> ? (6-hydroxylation) [Tassaneeyakul 1993]
Activators (+) in Homo sapiens: alpha-naphthoflavone (60% activiation at 25 mM) [Tassaneeyakul 1993]
Inhibitors (-) in Homo sapiens: 4-nitrophenol (mutual competitive inhibition with chlorzoxazone) [Tassaneeyakul 1993]; alpha-naphthoflavone (slight) [Tassaneeyakul 1993]; chlorzoxazone (mutual competitive inhibition with 4-nitrophenol) [Tassaneeyakul 1993]; coumarin (slight) [Tassaneeyakul 1993]; diethyldithiocarbamate (50% inhibition at 0.002-0.003 mM) [Tassaneeyakul 1993]; mephenytoin (slight) [Tassaneeyakul 1993]; quinidine (slight) [Tassaneeyakul 1993]; sulfaphenazole (slight) [Tassaneeyakul 1993]; troleandomycin (slight) [Tassaneeyakul 1993]
Ki in Homo sapiens: 0.042 mM for 4-nitrophenol (inhibition of chlorzoxazone 6-hydroxylation) [Tassaneeyakul 1993]; 0.047 mM for chlorzoxazone (inhibition of 4-nitrophenol hydroxylation) [Tassaneeyakul 1993]
KM in Homo sapiens: 0.021 mM for 4-nitrocatechol (cDNA expressed enzyme) [Tassaneeyakul 1993]; 0.03 mM for 4-nitrocatechol [Tassaneeyakul 1993]
Localisation in Homo sapiens: microsome [Tassaneeyakul 1993]
Source tissue in Homo sapiens: liver [Tassaneeyakul 1993]
Molecular weight in Homo sapiens: 40000 Da (SDS-PAGE) [Tassaneeyakul 1993]

Protein in Sus scrofa: male pigs, surgically castrated pigs, immunocastrated pigs [Zamaratskaia 2009]
Natural substrates and products in Sus scrofa: p-nitrophenol + NADPH + H+ + O2 -> p-nitrocatechol + NADP+ + H2O (200 microM substrate, 0.4 mg microsomal protein, 1 mM NADPH) [Zamaratskaia 2009]
Inhibitors (-) in Sus scrofa: no inhibitory effects of testosterone (4, 8, 17, 34 pmol/ml), 17beta-estradiol (18, 3.6, 36, 72 pmol/ml), estrone (1.9, 3.7, 9, 18 pmol/ml), androstenone (55, 180, 3760, 7520 pmol/ml) [Zamaratskaia 2009]
Specific activity in Sus scrofa: 98.3 µmol/min/mg (entire male pig, pH 6.8) [Zamaratskaia 2009]; 132.8 µmol/min/mg (surgically castrated pig, pH 6.8) [Zamaratskaia 2009]; 161.5 µmol/min/mg (immunocastrated pig, pH 6.8) [Zamaratskaia 2009]
Localisation in Sus scrofa: microsome [Zamaratskaia 2009]
Source tissue in Sus scrofa: liver [Zamaratskaia 2009]
Purification in Sus scrofa: liver is homogenized, centrifuged, supernatant mixed with 8 mM calcium chloride, microsomes separated by centrifugation, pellet resuspended in 50 mM Tris-HCl with 0.1 mM ethylendiaminetetraacetic acid and 20% glycerol, pH 7.4 [Zamaratskaia 2009]
Names used in Sus scrofa: CYP2A/2E1 [Zamaratskaia 2009]; p-nitrophenol hydroxylase [Zamaratskaia 2009]; PNPH [Zamaratskaia 2009]

Protein in Lysinibacillus sphaericus: studied in [Kallubai 2015b]
Natural substrates and products in Lysinibacillus sphaericus: 4-nitrophenol + NAD(P)H + H+ + O2 -> 4-nitrocatechol + NAD(P)+ + H2O [Kallubai 2015b]
Cofactors in Lysinibacillus sphaericus: FAD [Kallubai 2015b]; NADH [Kallubai 2015b]
Function in Lysinibacillus sphaericus: evolution (PNP monooxygenase belongs to a two-component flavin-diffusible monooxygenase family) [Kallubai 2015b]; metabolism (the enzyme PNP monoxygenase is involved in the degradation of 4-nitrophenol, proposed pathway, overview. 4-Nitrophenol is converted to 4-nitrocatechol by a 4-nitrophenol 2-monooxygenase, EC 1.14.13.29, of the enzyme, which is subsequently converted to 2-hydroxy-1,4-benzoquinone, EC 1.14.13.166) [Kallubai 2015b]; enzyme structure homology model for PNP monooxygenase using crystal structure of chlorophenol 4-monooxygenase from Burkholderia cepacia AC1100, PDB IS 3HWC, as template. Molecular dynamics simulations performed for docking complexes show the stable interaction between enzyme and substrate 4-nitrocatechol. Docking of substrates into the active site of PNP monooxygenase, Arg100, Gln158 and Thr193 are the key catalytic residues, overview [Kallubai 2015b]; physiological function (the enzyme comprises two components, a flavoprotein reductase and an oxygenase, catalyzes the initial two sequential monooxygenations to convert PNP to trihydroxybenzene, EC 1.14.13.29 and EC 1.14.13.166) [Kallubai 2015b]
Names used in Lysinibacillus sphaericus: 4-nitrophenol 4-monooxygenase/4-nitrocatechol 2-monooxygenase (UniProt) [Kallubai 2015b]; PNP monooxygenase [Kallubai 2015b]; two-component PNP monooxygenase [Kallubai 2015b]

Protein in Mus musculus: male Swiss Webster mice infected by malaria pathogen Plasmodium berghei ANKA [Carvalho 2009]
Natural substrates and products in Mus musculus: p-nitrophenol + NADH + H+ + O2 -> p-nitrocatechol + NAD+ + H2O [Carvalho 2009]
Specific activity in Mus musculus: 0.00275 µmol/min/mg (malaria infected mouse, real time kinetic method) [Carvalho 2009]; 0.00411 µmol/min/mg (mouse without infection, real time kinetic method) [Carvalho 2009]
Localisation in Mus musculus: microsome [Carvalho 2009]
Source tissue in Mus musculus: liver [Carvalho 2009]
Application in Mus musculus: medicine (malaria decreases the activity of p-nitrophenol-hydroxylase in liver microsomes by 33%, mRNA levels are lowered compared to uninfected mice) [Carvalho 2009]
Names used in Mus musculus: CYP2E1 [Carvalho 2009]; p-nitrophenol-hydroxylase [Carvalho 2009]; PNPH [Carvalho 2009]

Protein in Arthrobacter sp.: npdA2 (A7YVV2) [Kallubai 2015b]
Natural substrates and products in Arthrobacter sp.: 4-nitrophenol + NADH + H+ + O2 -> 4-nitrocatechol + NAD+ + H2O [Kallubai 2015b]
Cofactors in Arthrobacter sp.: FAD [Kallubai 2015b]; NADH [Kallubai 2015b]
Function in Arthrobacter sp.: metabolism (the enzyme PNP monoxygenase is involved in the degradation of 4-nitrophenol, proposed pathway, overview. 4-Nitrophenol is converted to 4-nitrocatechol by a 4-nitrophenol 2-monooxygenase, EC 1.14.13.29, of the enzyme, which is subsequently converted to 2-hydroxy-1,4-benzoquinone, EC 1.14.13.166) [Kallubai 2015b]; enzyme structure homology model for PNP monooxygenase using crystal structure of chlorophenol 4-monooxygenase from Burkholderia cepacia AC1100, PDB IS 3HWC, as template. Molecular dynamics simulations performed for docking complexes show the stable interaction between enzyme and substrate 4-nitrocatechol of substrates into the active site of PNP monooxygenase, overview [Kallubai 2015b]; physiological function (the enzyme comprises two components, a flavoprotein reductase and an oxygenase, catalyzes the initial two sequential monooxygenations to convert 4-nitrophenol to trihydroxybenzene, EC 1.14.13.29 and EC 1.14.13.166) [Kallubai 2015b]
Names used in Arthrobacter sp.: 4-nitrophenol 4-monooxygenase/4-nitrocatechol 2-monooxygenase (UniProt) [Kallubai 2015b]; PNP monooxygenase [Kallubai 2015b]; two-component PNP monooxygenase [Kallubai 2015b]

Protein in Oryctolagus cuniculus: New Zealand white male rabbit [Koop 1986]
Substrates and products in Oryctolagus cuniculus: 4-nitrophenol + NADH + O2 -> 4-nitrocatechol + NAD+ + H2O [Koop 1986]
Cofactors in Oryctolagus cuniculus: NADH [Koop 1986]
Inhibitors (-) in Oryctolagus cuniculus: 4-nitrophenol (substrate inhibition above 0.1 mM) [Koop 1986]
kcat in Oryctolagus cuniculus: 0.127 s-1 for 4-nitrophenol (reconstituted system of purified isozyme 3a, dilaroylglyceryl-3-phosphorylcholine and NADPH-cytochrome P-450 reductase at pH 7.6) [Koop 1986]
Localisation in Oryctolagus cuniculus: microsome [Koop 1986]
Source tissue in Oryctolagus cuniculus: liver [Koop 1986]
pH optimum in Oryctolagus cuniculus: 6.8 (crude enzyme extract) [Koop 1986]

Protein in Serratia sp. DS001: p-nitrophenol hydroxylase component A; isolated from soil, MTCC 4830 [Pakala 2007]
Natural substrates and products in Serratia sp. DS001: 4-nitrophenol + NADH + H+ + O2 -> 4-nitrocatechol + NAD+ + H2O [Pakala 2007]
Substrates and products in Serratia sp. DS001: 4-nitrophenol + NADH + H+ + O2 -> 4-nitrocatechol + NAD+ + H2O (catalyzed by p-nitrophenol hydroxylase component A; product: GC-MS product identification) [Pakala 2007]
Cofactors in Serratia sp. DS001: NADH [Pakala 2007]
Source tissue in Serratia sp. DS001: strain DS001 utilizes methyl parathion, p-nitrophenol, 4-nitrocatechol, and 1,2,4-benzenetriol as sole carbon and energy sources but cannot grow using hydroquinone as a source of carbon [Pakala 2007]
Cloning in Serratia sp. DS001: DNA and amino acid sequence determination and analysis, phylogenetic analysis [Pakala 2007]
Names used in Serratia sp. DS001: p-nitrophenol 2-hydroxylase [Pakala 2007]; p-nitrophenol hydroxylase component A [Pakala 2007]

Protein in Ovis aries: sheep [Arinc 1990]
Substrates and products in Ovis aries: 4-nitrophenol + NADH + O2 -> 4-nitrocatechol + NAD+ + H2O [Arinc 1990]
Cofactors in Ovis aries: NADH [Arinc 1990]
Specific activity in Ovis aries: 0.000494 µmol/min/mg [Arinc 1990]
Localisation in Ovis aries: microsome [Arinc 1990]
Source tissue in Ovis aries: lung [Arinc 1990]
pH optimum in Ovis aries: 6.8 (crude enzyme extract) [Arinc 1990]

Protein in Cyprinus carpio: studied in [Wagner 2013]
Inhibitors (-) in Cyprinus carpio: sesamin (mechanism-based inhibition with decrease in the IC50 value when 5 min pre-incubation step is included) [Wagner 2013]
IC50 in Cyprinus carpio: 0.0207 mM for sesamin (25°C, pH 7.4, 5 min preincubation in presence of NADPH) [Wagner 2013]; 0.1943 mM for sesamin (25°C, pH 7.4) [Wagner 2013]
Localisation in Cyprinus carpio: microsome [Wagner 2013]
Source tissue in Cyprinus carpio: liver [Wagner 2013]
Names used in Cyprinus carpio: PPH [Wagner 2013]

References:
[Mitra 1984] Mitra, D.; Vaidyanathan, C.S. A new 4-nitrophenol 2-hydroxylase from a Nocardia sp (1984), Biochem. Int., 8, 609-615.
[Koop 1986] Koop, D.R. Hydroxylation of p-nitrophenol by rabbit ethanol-inducible cytochrome P-450 isozyme 3a (1986), Mol. Pharmacol., 29, 399-404.
[Arinc 1990] Arinc, E.; Aydan, A. Lung microsomal p-nitrophenol hydroxylase - characterization and reconstitution of its activity (1990), Comp. Biochem. Physiol. B, 97, 455-460.
[Reinke 1985] Reinke, L.A.; Moyer, M.J. p-Nitrophenol hydroxylation. A microsomal oxidation which is highly inducible by ethanol (1985), Drug Metab. Dispos., 13, 548-552.
[Allis 1994] Allis, J.W.; Robinson, B.L. A kinetic assay for p-nitrophenyl hydroxylase in rat liver microsomes (1994), Anal. Biochem., 219, 49-52.
[Hanioka 2002] Hanioka, N.; Watanabe, K.; Yoda, R.; Ando, M. Effect of alachlor on hepatic cytochrome P 450 enzymes in rats (2002), Drug Chem. Toxicol., 25, 25-37.
[Tassaneeyakul 1993] Tassaneeyakul, W.; Veronese, M.E.; Birkett, D.J.; Gonzalez, F.J.; Miners, J.O. Validation of 4-nitrophenol as an in vitro substrate probe for human liver CYP2E1 using cDNA expression and microsomal kinetic techniques (1993), Biochem. Pharmacol., 46, 1975-1981.
[Vences-Mejia 2006] Vences-Mejia, A.; Labra-Ruiz, N.; Hernandez-Martinez, N.; Dorado-Gonzalez, V.; Gomez-Garduno, J.; Perez-Lopez, I.; Nosti-Palacios, R.; Camacho Carranza, R.; Espinosa-Aguirre, J.J. The effect of aspartame on rat brain xenobiotic-metabolizing enzymes (2006), Hum. Exp. Toxicol., 25, 453-459.
[Pakala 2007] Pakala, S.B.; Gorla, P.; Pinjari, A.B.; Krovidi, R.K.; Baru, R.; Yanamandra, M.; Merrick, M.; Siddavattam, D. Biodegradation of methyl parathion and p-nitrophenol: Evidence for the presence of a p-nitrophenol 2-hydroxylase in a Gram-negative Serratia sp. strain DS001 (2007), Appl. Microbiol. Biotechnol., 73, 1452-1462.
[Zamaratskaia 2009] Zamaratskaia, G.; Zlabek, V.; Chen, G.; Madej, A. Modulation of porcine cytochrome P450 enzyme activities by surgical castration and immunocastration (2009), Animal, 3, 1124-1132.
[Carvalho 2009] Carvalho, R.S.; Friedrich, K.; De-Oliveira, A.C.; Suarez-Kurtz, G.; Paumgartten, F.J. Malaria downmodulates mRNA expression and catalytic activities of CYP1A2, 2E1 and 3A11 in mouse liver (2009), Eur. J. Pharmacol., 616, 265-269.
[Takeo 2008] Takeo, M.; Murakami, M.; Niihara, S.; Yamamoto, K.; Nishimura, M.; Kato, D.; Negoro, S. Mechanism of 4-nitrophenol oxidation in Rhodococcus sp. Strain PN1: characterization of the two-component 4-nitrophenol hydroxylase and regulation of its expression (2008), J. Bacteriol., 190, 7367-7374.
[Wagner 2013] Wagner, L.; Zlabek, V.; Trattner, S.; Zamaratskaia, G. In vitro inhibition of 7-ethoxyresorufin-O-deethylase (EROD) and p-nitrophenol hydroxylase (PNPH) activities by sesamin in hepatic microsomes from two fish species (2013), Mol. Biol. Rep., 40, 457-462.
[Min 2014] Min, J.; Zhang, J.J.; Zhou, N.Y. The gene cluster for para-nitrophenol catabolism is responsible for 2-chloro-4-nitrophenol degradation in Burkholderia sp. strain SJ98 (2014), Appl. Environ. Microbiol., 80, 6212-6222 .
[Kallubai 2015b] Kallubai, M.; Amineni, U.; Mallavarapu, M.; Kadiyala, V. In silico approach to support that p-nitrophenol monooxygenase from Arthrobacter sp. strain JS443 catalyzes the initial two sequential monooxygenations (2015), Interdiscip. Sci. Comput. Life Sci., 7, 157-167 .
[Guo 2021] Guo, Y.; Li, D.F.; Zheng, J.; Xu, Y.; Zhou, N.Y. Single-component and two-component para-nitrophenol monooxygenases structural basis for their catalytic difference (2021), Appl. Environ. Microbiol., 87, e0117121 .